physarolisin
KEGG ortholog K20756
EC: 3.4.21.103

Functional classification
  KEGG Orthology (KO) > Brite Hierarchies > Protein families: metabolism > Peptidases and inhibitors
  Enzymes > 3. Hydrolases > 3.4  Acting on peptide bonds (peptidases) > 3.4.21  Serine endopeptidases > 3.4.21.103  physarolisin
  Peptidases and inhibitors > Serine peptidases > Family S53

References
  Nishii W et al. Structural and enzymatic characterization of physarolisin (formerly physaropepsin) proves that it is a unique serine-carboxyl proteinase. Biochem Biophys Res Commun 301:1023-9 (2003) doi:10.1016/S0006-291X(03)00083-4
